10-trans-heptadecenoyl-CoA degradation (reductase-dependent)

Organism: Saccharomyces cerevisiae S288C
Source: YeastCyc 27.5

Reactions in order:
1. 10-trans-heptadecenoyl-CoA + 2 coenzyme A + 2 NAD+ + 2 H2O + 2 oxygen => 6-trans-tridecenoyl-CoA + 2 acetyl-CoA + 2 NADH + 2 hydrogen peroxide + 2 H+ (RXN-14784)
   no enzyme is linked to this step in the database
2. 6-trans-tridecenoyl-CoA + oxygen => 2-trans-6-trans-tridecadienoyl-CoA + hydrogen peroxide (EC 1.3.3.6; RXN-14785)
   enzyme: fatty acyl-CoA oxidase, encoded by POX1 (YGL205W); evidence: experimental, PMID 8993556, 2189786, 11431484, 3332968, 8662598, 8670793
3. 2-trans-6-trans-tridecadienoyl-CoA + H2O => (3R)-hydroxy, 6-trans-tridecenoyl-CoA (EC 4.2.1.119; RXN-14786)
   enzyme: trans--2-enoyl-CoA hydratase 2, encoded by FOX2 (YKR009C); evidence: experimental, PMID 1551874, 10497229, 16574148
4. (3R)-hydroxy, 6-trans-tridecenoyl-CoA + NAD+ => 6-trans-3-oxo-tridecenoyl-CoA + NADH + H+ (EC 1.1.1; RXN-14787)
   enzyme: 3-hydroxyacyl-CoA dehydrogenase, encoded by FOX2 (YKR009C); evidence: experimental, PMID 1551874, 10497229, 16574148
5. 6-trans-3-oxo-tridecenoyl-CoA + coenzyme A => 4-trans-undecenoyl-CoA + acetyl-CoA (EC 2.3.1.16; RXN-14788)
   enzyme: 3-ketoacyl-CoA thiolase, encoded by POT1 (YIL160C); evidence: experimental, PMID 7754706, 1715273, 19470242, 9402066, 7812714
6. 4-trans-undecenoyl-CoA + oxygen => 2-trans, 4-trans-undecadienoyl-CoA + hydrogen peroxide (EC 1.3.3.6; RXN-14789)
   enzyme: fatty acyl-CoA oxidase, encoded by POX1 (YGL205W); evidence: experimental, PMID 8993556, 2189786, 11431484, 3332968, 8662598, 8670793
7. 2-trans, 4-trans-undecadienoyl-CoA + NADPH + H+ => (3E)-undec-3-enoyl-CoA + NADP+ (EC 1.3.1.124; RXN-14790)
   enzyme: 2,4-dienoyl-CoA reductase, encoded by SPS19 (YNL202W); evidence: experimental, PMID 1738316, 9268358, 9427398
8. (3E)-undec-3-enoyl-CoA <=> (3E)-undec-2-enoyl-CoA (EC 5.3.3.8; RXN-14777)
   enzyme: putative dodecenoyl-CoA isomerase, encoded by DCI1 (YOR180C)
   enzyme: Δ3-Δ2-enoyl-CoA isomerase, encoded by ECI1 (YLR284C); evidence: experimental, PMID 9837886, 9813046, 11302517, 11399063, 14741345
9. (3E)-undec-2-enoyl-CoA + H2O => (3R)-hydroxy-undecanoyl-CoA (EC 4.2.1.119; RXN-14778)
   enzyme: trans--2-enoyl-CoA hydratase 2, encoded by FOX2 (YKR009C); evidence: experimental, PMID 1551874, 10497229, 16574148
10. (3R)-hydroxy-undecanoyl-CoA + coenzyme A + NAD+ + H2O + oxygen => (3R)-hydroxy-nonanoyl-CoA + acetyl-CoA + NADH + hydrogen peroxide + H+ (RXN-14779)
   no enzyme is linked to this step in the database
11. (3R)-hydroxy-nonanoyl-CoA + coenzyme A + NAD+ + H2O + oxygen => 3-hydroxy-heptanoyl-CoA + acetyl-CoA + NADH + hydrogen peroxide + H+ (RXN-14780)
   no enzyme is linked to this step in the database
12. 3-hydroxy-heptanoyl-CoA + coenzyme A + NAD+ + H2O + oxygen => 3-hydroxypentanoyl-CoA + acetyl-CoA + NADH + hydrogen peroxide + H+ (RXN-14781)
   no enzyme is linked to this step in the database

Genes (6): POX1, FOX2, POT1, SPS19, DCI1, ECI1

Identifier: PWY-7338
Pathway class: Fatty Acid Degradation
Linked pathways: 2-trans, 4-trans-undecadienoyl-CoA -> 10-trans-heptadecenoyl-CoA degradation (MFE-dependent); 3-hydroxypentanoyl-CoA -> fatty acid β-oxidation (peroxisome) -> after 1 cycle of β-oxidation; 3-hydroxy-heptanoyl-CoA -> after 1 cycle of β-oxidation; (3R)-hydroxy-nonanoyl-CoA -> after 1 cycle of β-oxidation; 6-trans-tridecenoyl-CoA -> after 2 cycles of β-oxidation
Evidence: experimental
References: PMID 12697341, 14523547, 8685242, 9634754, 10571864, 18657232, 10209132, 11566445, 11679353, 16347790, 15904873, 2189786, 11431484, 1551874, 10497229, 16574148, 9268358, 1738316, 7754706, 9402066, 7812714, 9837886, 9813046

Summary:
General background

Saccharomyces cerevisiae is able to grow on various carbon sources including fatty acids. Saturated fatty acids or fatty acids with trans-double bonds at even-numbered positions can be completely degraded in the β-oxidation cycle (fatty acid β-oxidation (peroxisome)) [PMID 12697341]. However, unsaturated fatty acids with cis- or trans-double bonds at odd-numbered positions or cis-double bonds at even-numbered positions entails the involvement of so-called auxiliary enzymes (see oleate β-oxidation (isomerase-dependent) and oleate β-oxidation (thioesterase-dependent)) [PMID 12697341, 14523547, 8685242].

The degradation of the trans-unsaturated fatty acid (10E)-heptadec-10-enoate in Saccharomyces (this pathway) has been investigated by monitoring the formation of polyhydroxyalkanoates (see polyhydroxydecanoate biosynthesis). The commonly used method to study the degradation of unsaturated fatty acids in yeast such as observing clearing zones around colonies growing on media which provide those fatty acids as sole carbon source has its limits in detecting certain intermediates [PMID 11566445]. The formation of polymers from polyhydroxyalkanoates (PHAs) had been originally developed for commercial purposes by producing protein-based polymers and elastomers as part of the efforts to produce renewable and biodegradable raw materials [PMID 10209132, 9634754]. However, it rapidly became apparent that the polyhydroxyalkanoate (PHA) polymerization method also represented a powerful tool to follow carbon fluxes, monitor substrate specificities, detect and engineer new metabolic routes and analyze quantity and quality of unusual fatty acid degradation intermediates in a variety of organisms [PMID 9634754, 11679353, 10571864, 18657232]. 

About the pathway

By introducing a bacterial PHA synthase from Pseudomonads modified for yeast peroxisomal targeting which polymerizes the various 3-hydroxy-acyl-CoA species generated in the β-oxidation cycle (see fatty acid β-oxidation (peroxisome)) it is now possible to determine the composition and amount of the substrates and intermediates in a range from 5 to 16 carbons in length [PMID 16347790, 11679353]. The degradation of (10E)-heptadec-10-enoate following the fatty acid activation to form the respective CoA derivative occurs in two pathways which combine auxiliary enzymes with core-enzymes of the β-oxidation cycle. Utilizing yeast mutants, i.e. Δeci1, Δsps19 and Δdci1 and evaluating the quantity and monomer composition of the synthesized PHA the pathway sequences degrading (10E)-heptadec-10-enoate could be determined [PMID 15904873]. As mentioned above the degradation of (10E)-heptadec-10-enoate could only be monitored via PHA polymerization to the formation of 3-hydroxypentanoyl-CoA as this is the detection limit of the method [PMID 16347790]. 

Whereas the degradation of (10Z)-heptadec-10-enoate is done by one single pathway (see 10-cis-heptadecenoyl-CoA degradation) the breakdown of its trans-isomer, i.e. (10E)-heptadec-10-enoate is realized via two metabolic routes [PMID 15904873]. The first part of the two pathways is catalyzed by the β-oxidation enzymes POX1 [PMID 2189786, 11431484], the multifunctional enzyme FOX2 [PMID 1551874, 10497229, 16574148] and the 3-keto-thiolase (POT1) [PMID 7754706, 9402066, 7812714] up to the formation of 2-trans, 4-trans-undecadienoyl-CoA. At this point the pathway splits up in two directions. The reductase-dependent pathway (this pathway) converts 2-trans, 4-trans-undecadienoyl-CoA to (3E)-undec-3-enoyl-CoA by the enzymatic action of 2,4-dienoyl-CoA reductase (SPS19) [PMID 9268358, 1738316] which represents a compound that can be further degraded utilizing Δ3-Δ2-enoyl-CoA isomerase (ECI1) [PMID 9837886, 9813046] and core-enzymes of the β-oxidation spiral. The other metabolic sequence is basically directed by the action of the multifunctional enzyme (MFE) trans-2-enoyl-CoA hydratase 2/3R-hydroxyacyl-CoA dehydrogenase (FOX2) which is responsible for the naming of this pathway branch (see 10-trans-heptadecenoyl-CoA degradation (MFE-dependent)).
